2-enoate reductase
KEGG ortholog K10797
Symbol: enr
EC: 1.3.1.31

Reactions catalysed:
- Phenylpropanoate + NAD+ <=> trans-Cinnamate + NADH + H+ (R02252)

Pathways:
- Phenylalanine metabolism (map00360)
- Metabolic pathways (map01100)
- Microbial metabolism in diverse environments (map01120)

Functional classification:
- Enzymes > 1. Oxidoreductases > 1.3  Acting on the CH-CH group of donors > 1.3.1  With NAD+ or NADP+ as acceptor > 1.3.1.31  2-enoate reductase

Cross-references:
- GO: 0047540

References:
- Rohdich F et al. Enoate reductases of Clostridia. Cloning, sequencing, and expression. J Biol Chem 276:5779-87 (2001) doi:10.1074/jbc.M008656200
